A mathematical model

Component Membrane
  values: R = 8314.47 joule per kilomole kelvin, T = 310 kelvin, F = 96485.3 coulomb per mole, C = 3.2e-05 microF, clamp_mode = 0, V_ode = -52 millivolt
  i_tot = i_f + i_Kr + i_Ks + i_to + i_NaK + i_NaCa + i_Na + i_CaL + i_CaT + i_KACh
  d(V_ode)/dtime = (-i_tot) / C
  RTONF = R * T / F
  V = {V_clamp if clamp_mode >= 1; otherwise V_ode}
Component Voltage_clamp
  values: t_holding = 0.5 second, t_test = 0.5 second, V_test = -35 millivolt, V_holding = -45 millivolt
  V_clamp = {V_test if time > t_holding and time < t_holding + t_test; otherwise V_holding}
Component Rate_modulation_experiments
  values: Iva_3_uM = 0, Cs_5_mM = 0, ACh = 0 millimolar, Iso_1_uM = 0, BAPTA_10_mM = 0
Component Ionic_values
  values: Nao = 140 millimolar, Ki = 140 millimolar, Ko = 5.4 millimolar, Cao = 1.8 millimolar
  E_Na = RTONF * ln(Nao / Nai)
  E_K = RTONF * ln(Ko / Ki)
  E_Ca = 0.5 * RTONF * ln(Cao / Ca_sub)
Component Nai_concentration
  values: Nai_ = 7.5 millimolar
  d(Nai_)/dtime = (-1) * (i_Na + i_fNa + i_siNa + 3 * i_NaK + 3 * i_NaCa) / (1 * (V_i + V_sub) * F)
  Nai = {7.5 if BAPTA_10_mM > 0; otherwise Nai_}
Component i_f
  values: Km_f = 45 millimolar
  g_f_Na = {0.03 * (1 - 0.66) if Iva_3_uM >= 1; otherwise 0.03}
  g_f_K = {0.03 * (1 - 0.66) if Iva_3_uM >= 1; otherwise 0.03}
  ICs_on_Icontrol = {10.6015 / 5 / (10.6015 / 5 + exp((-0.71) * V / 25)) if Cs_5_mM >= 1; otherwise 1}
  i_fNa = y^2 * Kc / (Kc + Km_f) * g_f_Na * (V - E_Na) * ICs_on_Icontrol
  i_fK = y^2 * Kc / (Kc + Km_f) * g_f_K * (V - E_K) * ICs_on_Icontrol
  i_f = i_fNa + i_fK
Component i_f_y_gate
  values: y = 0.181335
  ACh_shift = {-1 - 9.898 * (1 * ACh)^0.618 / ((1 * ACh)^0.618 + 0.00122423) if ACh > 0; otherwise 0}
  Iso_shift = {7.5 if Iso_1_uM > 0; otherwise 0}
  tau_y = 0.716653 / (0.0708 * exp((-(V + 5 - ACh_shift - Iso_shift)) / 20.2791) + 10.6 * exp((V - ACh_shift - Iso_shift) / 18))
  y_infinity = 1 / (1 + exp((V + 52.5 - ACh_shift - Iso_shift) / 9))
  d(y)/dtime = (y_infinity - y) / tau_y
Component i_NaK
  values: Km_Kp = 1.4 millimolar, Km_Nap = 14 millimolar, i_NaK_max = 0.063 nanoA
  Iso_increase = {1.2 if Iso_1_uM > 0; otherwise 1}
  i_NaK = Iso_increase * i_NaK_max * (1 + (Km_Kp / Kc)^1.2)^(-1) * (1 + (Km_Nap / Nai)^1.3)^(-1) * (1 + exp((-(V - E_Na + 110)) / 20))^(-1)
Component i_NaCa
  values: K_NaCa = 4 nanoA, Qci = 0.1369, Qn = 0.4315, Qco = 0, K3ni = 26.44 millimolar, Kci = 0.0207 millimolar, K1ni = 395.3 millimolar, K2ni = 2.289 millimolar, Kcni = 26.44 millimolar, K3no = 4.663 millimolar, K1no = 1628 millimolar, K2no = 561.4 millimolar, Kco = 3.663 millimolar
  i_NaCa = K_NaCa * (x2 * k21 - x1 * k12) / (x1 + x2 + x3 + x4)
  x1 = k41 * k34 * (k23 + k21) + k21 * k32 * (k43 + k41)
  x2 = k32 * k43 * (k14 + k12) + k41 * k12 * (k34 + k32)
  x3 = k14 * k43 * (k23 + k21) + k12 * k23 * (k43 + k41)
  x4 = k23 * k34 * (k14 + k12) + k14 * k21 * (k34 + k32)
  k43 = Nai / (K3ni + Nai)
  k12 = Ca_sub / Kci * exp((-Qci) * V / RTONF) / di
  k14 = Nai / K1ni * Nai / K2ni * (1 + Nai / K3ni) * exp(Qn * V / (2 * RTONF)) / di
  k41 = exp((-Qn) * V / (2 * RTONF))
  di = 1 + Ca_sub / Kci * (1 + exp((-Qci) * V / RTONF) + Nai / Kcni) + Nai / K1ni * (1 + Nai / K2ni * (1 + Nai / K3ni))
  k34 = Nao / (K3no + Nao)
  k21 = Cao / Kco * exp(Qco * V / RTONF) / do
  k23 = Nao / K1no * Nao / K2no * (1 + Nao / K3no) * exp((-Qn) * V / (2 * RTONF)) / do
  k32 = exp(Qn * V / (2 * RTONF))
  do = 1 + Cao / Kco * (1 + exp(Qco * V / RTONF)) + Nao / K1no * (1 + Nao / K2no * (1 + Nao / K3no))
Component i_Na
  values: g_Na = 0.0125 microS
  E_mh = RTONF * ln((Nao + 0.12 * Kc) / (Nai + 0.12 * Ki))
  i_Na = g_Na * m^3 * h * (V - E_mh)
Component i_Na_m_gate
  values: m = 0.440132, delta_m = 1e-05 millivolt
  E0_m = V + 41
  alpha_m = {2000 if abs(E0_m) < delta_m; otherwise 200 * E0_m / (1 - exp((-0.1) * E0_m))}
  beta_m = 8000 * exp((-0.056) * (V + 66))
  d(m)/dtime = alpha_m * (1 - m) - beta_m * m
Component i_Na_h_gate
  values: h = 1.36769e-05
  alpha_h = 20 * exp((-0.125) * (V + 75))
  beta_h = 2000 / (320 * exp((-0.1) * (V + 75)) + 1)
  d(h)/dtime = alpha_h * (1 - h) - beta_h * h
Component i_CaL
  values: P_CaL = 0.2 nanoA per millimolar
  Iso_increase = {1.23 if Iso_1_uM > 0; otherwise 1}
  i_siCa = 2 * P_CaL * (V - 0) / (RTONF * (1 - exp((-1) * (V - 0) * 2 / RTONF))) * (Ca_sub - Cao * exp((-2) * (V - 0) / RTONF)) * dL * fL * fCa
  i_siK = 0.000365 * P_CaL * (V - 0) / (RTONF * (1 - exp((-1) * (V - 0) / RTONF))) * (Ki - Kc * exp((-1) * (V - 0) / RTONF)) * dL * fL * fCa
  i_siNa = 1.85e-05 * P_CaL * (V - 0) / (RTONF * (1 - exp((-1) * (V - 0) / RTONF))) * (Nai - Nao * exp((-1) * (V - 0) / RTONF)) * dL * fL * fCa
  ACh_block = 0.31 * ACh / (ACh + 9e-05)
  i_CaL = (i_siCa + i_siK + i_siNa) * (1 - ACh_block) * 1 * Iso_increase
Component i_CaL_dL_gate
  values: dL = 0
  Iso_shift = {-8 if Iso_1_uM > 0; otherwise 0}
  Iso_slope = {0.69 if Iso_1_uM > 0; otherwise 1}
  dL_infinity = 1 / (1 + exp((-(V + 20.3 - Iso_shift)) / (Iso_slope * 4.2)))
  tau_dL = 0.001 / (alpha_dL + beta_dL)
  alpha_dL = (-0.02839) * (adVm + 41.8 - Iso_shift) / (exp((-(adVm + 41.8 - Iso_shift)) / 2.5) - 1) - 0.0849 * (adVm + 6.8 - Iso_shift) / (exp((-(adVm + 6.8 - Iso_shift)) / 4.8) - 1)
  adVm = {-41.8 if V = -41.8; 0 if V = 0; -6.80001 if V = -6.8; otherwise V}
  beta_dL = 0.01143 * (bdVm + 1.8 - Iso_shift) / (exp((bdVm + 1.8 - Iso_shift) / 2.5) - 1)
  bdVm = {-1.80001 if V = -1.8; otherwise V}
  d(dL)/dtime = (dL_infinity - dL) / tau_dL
Component i_CaL_fL_gate
  values: fL = 0.497134
  fL_infinity = 1 / (1 + exp((V + 37.4) / 5.3))
  tau_fL = 0.001 * (44.3 + 230 * exp(-((V + 36) / 10)^2))
  d(fL)/dtime = (fL_infinity - fL) / tau_fL
Component i_CaL_fCa_gate
  values: fCa = 0.697999, alpha_fCa = 0.01 per second, Km_fCa = 0.00035 millimolar
  fCa_infinity = Km_fCa / (Km_fCa + Ca_sub)
  tau_fCa = 0.001 * fCa_infinity / alpha_fCa
  d(fCa)/dtime = (fCa_infinity - fCa) / tau_fCa
Component i_CaT
  values: P_CaT = 0.02 nanoA per millimolar
  i_CaT = 2 * P_CaT * V / (RTONF * (1 - exp((-1) * V * 2 / RTONF))) * (Ca_sub - Cao * exp((-2) * V / RTONF)) * dT * fT
Component i_CaT_dT_gate
  values: dT = 0
  dT_infinity = 1 / (1 + exp((-(V + 38.3)) / 5.5))
  tau_dT = 0.001 / (1.068 * exp((V + 38.3) / 30) + 1.068 * exp((-(V + 38.3)) / 30))
  d(dT)/dtime = (dT_infinity - dT) / tau_dT
Component i_CaT_fT_gate
  values: fT = 0
  fT_infinity = 1 / (1 + exp((V + 58.7) / 3.8))
  tau_fT = 1 / (16.67 * exp((-(V + 75)) / 83.3) + 16.67 * exp((V + 75) / 15.38))
  d(fT)/dtime = (fT_infinity - fT) / tau_fT
Component Ca_SR_release
  values: R = 0.912317, O = 1.73402e-07, I = 7.86182e-08, RI = 0.211148, ks = 2.5e+08 per second, MaxSR = 15, MinSR = 1, EC50_SR = 0.45 millimolar, HSR = 2.5, koCa = 10000 per millimolar2 second, kiCa = 500 per millimolar second, kim = 5 per second, kom = 60 per second
  j_SRCarel = ks * O * (Ca_jsr - Ca_sub)
  kCaSR = MaxSR - (MaxSR - MinSR) / (1 + (EC50_SR / Ca_jsr)^HSR)
  koSRCa = koCa / kCaSR
  kiSRCa = kiCa * kCaSR
  d(R)/dtime = kim * RI - kiSRCa * Ca_sub * R - (koSRCa * Ca_sub^2 * R - kom * O)
  d(O)/dtime = koSRCa * Ca_sub^2 * R - kom * O - (kiSRCa * Ca_sub * O - kim * I)
  d(I)/dtime = kiSRCa * Ca_sub * O - kim * I - (kom * I - koSRCa * Ca_sub^2 * RI)
  d(RI)/dtime = kom * I - koSRCa * Ca_sub^2 * RI - (kim * RI - kiSRCa * Ca_sub * R)
Component Ca_intracellular_fluxes
  values: tau_dif_Ca = 4e-05 second, tau_tr = 0.04 second, P_up_basal = 12 millimolar per second, K_up = 0.0006 millimolar
  b_up = {-0.25 if Iso_1_uM > 0; 0.7 * ACh / (9e-05 + ACh) if ACh > 0; otherwise 0}
  P_up = P_up_basal * (1 - b_up)
  j_Ca_dif = (Ca_sub - Cai) / tau_dif_Ca
  j_up = P_up / (1 + K_up / Cai)
  j_tr = (Ca_nsr - Ca_jsr) / tau_tr
Component Ca_buffering
  values: TC_tot = 0.031 millimolar, TMC_tot = 0.062 millimolar, CM_tot = 0.045 millimolar, CQ_tot = 10 millimolar, fTMM = 0.501049, fCMi = 0.0373818, fCMs = 0.0543814, fTC = 0.0180519, fTMC = 0.281244, fCQ = 0.299624, kf_TC = 88800 per millimolar second, kf_TMM = 2277 per millimolar second, kf_TMC = 227700 per millimolar second, kf_CM = 227700 per millimolar second, kf_CQ = 534 per millimolar second, kb_TC = 446 per second, kb_TMC = 7.51 per second, kb_TMM = 751 per second, kb_CM = 542 per second, kb_CQ = 445 per second, Mgi = 2.5 millimolar
  d(fTC)/dtime = delta_fTC
  delta_fTC = kf_TC * Cai * (1 - fTC) - kb_TC * fTC
  d(fTMC)/dtime = delta_fTMC
  delta_fTMC = kf_TMC * Cai * (1 - (fTMC + fTMM)) - kb_TMC * fTMC
  d(fTMM)/dtime = delta_fTMM
  delta_fTMM = kf_TMM * Mgi * (1 - (fTMC + fTMM)) - kb_TMM * fTMM
  d(fCMi)/dtime = delta_fCMi
  delta_fCMi = kf_CM * Cai * (1 - fCMi) - kb_CM * fCMi
  d(fCMs)/dtime = delta_fCMs
  delta_fCMs = kf_CM * Ca_sub * (1 - fCMs) - kb_CM * fCMs
  d(fCQ)/dtime = delta_fCQ
  delta_fCQ = kf_CQ * Ca_jsr * (1 - fCQ) - kb_CQ * fCQ
Component Ca_dynamics
  values: Cai = 1e-05 millimolar, Ca_nsr = 1.05386 millimolar, Ca_jsr = 0.316763 millimolar, Ca_sub = 1e-05 millimolar, kfBAPTA = 940000 per millimolar second, kbBAPTA = 119.38 per second, fBAPTA = 0 millimolar, fBAPTA_sub = 0 millimolar, T = 6.928 second
  BAPTA = {10 if BAPTA_10_mM > 0 and time > T; otherwise 0}
  d(Cai)/dtime = 1 * (j_Ca_dif * V_sub - j_up * V_nsr) / V_i - (CM_tot * delta_fCMi + TC_tot * delta_fTC + TMC_tot * delta_fTMC) - (kfBAPTA * Cai * (BAPTA - fBAPTA) - kbBAPTA * fBAPTA)
  d(fBAPTA)/dtime = kfBAPTA * Cai * (BAPTA - fBAPTA) - kbBAPTA * fBAPTA
  d(Ca_sub)/dtime = j_SRCarel * V_jsr / V_sub - ((i_siCa + i_CaT - 2 * i_NaCa) / (2 * F * V_sub) + j_Ca_dif + CM_tot * delta_fCMs) - (kfBAPTA * Ca_sub * (BAPTA - fBAPTA_sub) - kbBAPTA * fBAPTA_sub)
  d(fBAPTA_sub)/dtime = kfBAPTA * Ca_sub * (BAPTA - fBAPTA_sub) - kbBAPTA * fBAPTA_sub
  d(Ca_nsr)/dtime = j_up - j_tr * V_jsr / V_nsr
  d(Ca_jsr)/dtime = j_tr - (j_SRCarel + CQ_tot * delta_fCQ)
Component Cell_parameters
  values: V_jsr_part = 0.0012, V_i_part = 0.46, V_nsr_part = 0.0116, R_cell = 4 micrometre, L_cell = 70 micrometre, L_sub = 0.02 micrometre
  V_cell = 1e-09 * pi * R_cell^2 * L_cell
  V_sub = 1e-09 * 2 * pi * L_sub * (R_cell - L_sub / 2) * L_cell
  V_jsr = V_jsr_part * V_cell
  V_i = V_i_part * V_cell - V_sub
  V_nsr = V_nsr_part * V_cell
Component i_to
  values: g_to = 0.002 microS
  i_to = g_to * (V - E_K) * q * r
Component i_to_q_gate
  values: q = 0.50614
  q_infinity = 1 / (1 + exp((V + 49) / 13))
  tau_q = 0.001 * 0.6 * (65.17 / (0.57 * exp((-0.08) * (V + 44)) + 0.065 * exp(0.1 * (V + 45.93))) + 10.1)
  d(q)/dtime = (q_infinity - q) / tau_q
Component i_to_r_gate
  values: r = 0.0144605
  r_infinity = 1 / (1 + exp((-(V - 19.3)) / 15))
  tau_r = 0.001 * 0.66 * 1.4 * (15.59 / (1.037 * exp(0.09 * (V + 30.61)) + 0.369 * exp((-0.12) * (V + 23.84))) + 2.98)
  d(r)/dtime = (r_infinity - r) / tau_r
Component i_Kr
  values: g_Kr = 0.0021637 microS
  i_Kr = g_Kr * (V - E_K) * (0.9 * paF + 0.1 * paS) * piy
Component i_Kr_pa_gate
  values: paS = 0.322999, paF = 0.099051
  alfapaF = 1 / (1 + exp((-(V + 23.2)) / 6.6)) / (0.846554 / (37.2 * exp(V / 11.9) + 0.96 * exp((-V) / 18.5)))
  betapaF = 4 * ((37.2 * exp(V / 15.9) + 0.96 * exp((-V) / 22.5)) / 0.846554 - 1 / (1 + exp((-(V + 23.2)) / 10.6)) / (0.846554 / (37.2 * exp(V / 15.9) + 0.96 * exp((-V) / 22.5))))
  pa_infinity = 1 / (1 + exp((-(V + 14.8)) / 8.5))
  tau_paS = 0.846554 / (4.2 * exp(V / 17) + 0.15 * exp((-V) / 21.6))
  tau_paF = 1 / (30 * exp(V / 10) + exp((-V) / 12))
  d(paS)/dtime = (pa_infinity - paS) / tau_paS
  d(paF)/dtime = (pa_infinity - paF) / tau_paF
Component i_Kr_pi_gate
  values: piy = 0.705411
  tau_pi = 1 / (100 * exp((-V) / 54.645) + 656 * exp(V / 106.157))
  pi_infinity = 1 / (1 + exp((V + 28.6) / 17.1))
  d(piy)/dtime = (pi_infinity - piy) / tau_pi
Component i_Ks
  g_Ks = {1.2 * 0.0016576 if Iso_1_uM > 0; otherwise 0.0016576}
  E_Ks = RTONF * ln((Ko + 0 * Nao) / (Ki + 0 * Nai))
  i_Ks = g_Ks * (V - E_Ks) * n^2
Component i_Ks_n_gate
  values: n = 0, shift = 0 millivolt
  Iso_shift = {-14 if Iso_1_uM > 0; otherwise 0}
  n_infinity = 14 / (1 + exp((-(V - 40 - Iso_shift)) / 12)) / (14 / (1 + exp((-(V - 40 - Iso_shift)) / 12)) + 1 * exp((-(V - Iso_shift)) / 45))
  tau_n = 1 / (alpha_n + beta_n)
  alpha_n = 28 / (1 + exp((-(V - 40 - Iso_shift)) / 3))
  beta_n = 1 * exp((-(V - Iso_shift - shift - 5)) / 25)
  d(n)/dtime = (n_infinity - n) / tau_n
Component i_KACh
  values: g_KACh = 0.00864 microS
  i_KACh = {g_KACh * (V - E_K) * (1 + exp((V + 20) / 20)) * a if ACh > 0; otherwise 0}
Component i_KACh_a_gate
  values: a = 0
  alpha_a = (3.5988 - 0.025641) / (1 + 1.2155e-06 / (1 * ACh)^1.6951) + 0.025641
  beta_a = 10 * exp(0.0133 * (V + 40))
  a_infinity = alpha_a / (alpha_a + beta_a)
  tau_a = 1 / (alpha_a + beta_a)
  d(a)/dtime = (a_infinity - a) / tau_a

This is severi_fantini_charawi_difrancesco_2012 (CellML model, repository ModelEngineering/ExplorerSB).

Publication: PMID 22711956

electrophysiology cardiac